Dibenz(b,f)(1,4)oxazepine-10(11H)-carboxylic acid, 8-chloro-, 2-acetylhydrazide
Homo sapiens, Comparative Toxicogenomics Database, MeSH D012531

Interactions in context:
- Dibenz(b,f)(1,4)oxazepine-10(11H)-carboxylic acid, 8-chloro-, 2-acetylhydrazide promotes the reaction [butaprost results in increased activity of HSD11B1 protein] (PMID 17761898)
- Dibenz(b,f)(1,4)oxazepine-10(11H)-carboxylic acid, 8-chloro-, 2-acetylhydrazide promotes the reaction [Dinoprostone results in increased activity of HSD11B1 protein] (PMID 17761898)
